EC 3.2.1.41: pullulanase (BRENDA) (part 3 of 6)
Reaction: (Glcalpha(1-4)Glcalpha(1-4)Glcalpha(1-6))n + H2O = alpha-D-glucopyranosyl-(1-4)-alpha-D-glucopyranosyl-(1-4)-alpha-D-glucopyranose + (Glcalpha(1-4)Glcalpha(1-4)Glcalpha(1-6))n-1

Protein in Thermus thermophilus: HB8 [Tomiyasu 2001]; TT_C1198 (Q72ID4) [Wu 2014]
Substrates and products in Thermus thermophilus: pullulan + H2O -> maltotriose + maltose + D-glucose (this enzyme can attack alpha-1,6- and alpha-1,4-glycosidic linkages in pullulan, and produce a mixture of maltotriose, maltose and glucose) [Wu 2014]
Metals and ions in Thermus thermophilus: Fe2+ (5 mM, enhances activity 1.7fold, pH 6.5, 70°C) [Wu 2014]; Mg2+ (5 mM, enhances activity 1.2fold, pH 6.5, 70°C) [Wu 2014]; Mn2+ (5 mM, enhances activity up to 3fold, pH 6.5, 70°C) [Wu 2014]
Activators (+) in Thermus thermophilus: EDTA (10 mM, enhances activity 1.4fold) [Wu 2014]
Inhibitors (-) in Thermus thermophilus: Cr3+ (5 mM, 34% inhibition, pH 6.5, 70°C) [Wu 2014]; Cu2+ (5 mM, complete inhibition, pH 6.5, 70°C) [Wu 2014]; Hg2+ (5 mM, complete inhibition, pH 6.5, 70°C) [Wu 2014]; Ni2+ (5 mM, 31% inhibition, pH 6.5, 70°C) [Wu 2014]; Pb2+ (5 mM, 75% inhibition, pH 6.5, 70°C) [Wu 2014]; SDS (10 mM, 96% inhibition, pH 6.5, 70°C) [Wu 2014]; Zn2+ (5 mM, 58% inhibition, pH 6.5, 70°C) [Wu 2014]
KM in Thermus thermophilus: for pullulan (Km-value: 0.0031 mg/ml) [Wu 2014]
Subunits in Thermus thermophilus: x * 80000, SDS-PAGE [Tomiyasu 2001]
Molecular weight in Thermus thermophilus: 80000 Da (x * 80000, SDS-PAGE) [Tomiyasu 2001]; 52000 Da (SDS-PAGE) [Wu 2014]
pH optimum in Thermus thermophilus: 6.5 [Wu 2014]
pH range in Thermus thermophilus: 5-8.5 (pH 5.0: about 65% of maximal activity, pH 8.5: about 65% of maximal activity) [Wu 2014]
Temperature optimum in Thermus thermophilus: 70 °C [Tomiyasu 2001]; 70 °C (His6-tagged recombinant enzyme, at pH 6.5) [Wu 2014]
Temperature range in Thermus thermophilus: 45-95 °C (45°C: about 60% of maximal activity, 95°C: about 55% of maximal activity) [Wu 2014]
pH stability in Thermus thermophilus: 6-8 (1 h, 70°C, stable) [Wu 2014]
Thermal stability in Thermus thermophilus: 70 °C (3 h, stable) [Tomiyasu 2001]; 80 °C (3 h, about 65% residual activity) [Tomiyasu 2001]; 80 °C (3 h, no residual activity) [Tomiyasu 2001]; 65 °C (1 h, residual activity is more than 90%) [Wu 2014]; 70 °C (1 h, residual activity is more than 90%. More than 70% of the activity is retained after 1 h at pH 6-8 with the absence of the substrate) [Wu 2014]; 80 °C (half-life: 2 h) [Wu 2014]
Cloning in Thermus thermophilus: expressed in Escherichia coli using pHsh and pET28a vectors. The pHsh expression system produces a 3.6fold higher recombinant pullulanase than pET28a [Wu 2014]
Application in Thermus thermophilus: industry (the enzyme can be employed for industrial saccharification of starch) [Wu 2014]
Names used in Thermus thermophilus: TTC1198 [Wu 2014]; TTHpu [Wu 2014]

Protein in Thermoanaerobacter ethanolicus: studied in [Koch 1987]; 39E, bifunctional enzyme with activities of both alpha-amylase and pullulanase [Lin 2002]
Natural substrates and products in Thermoanaerobacter ethanolicus: amylopectin + H2O -> maltooligosaccharides + maltose (branched polysaccharides) [Koch 1987]; pullulan + H2O -> maltotriose + ? [Koch 1987]
Substrates and products in Thermoanaerobacter ethanolicus: amylopectin + H2O -> maltooligosaccharides + maltose [Koch 1987]; amylopectin + H2O -> malto-2-4-oligosaccharide + ? [Lin 2002]; amylose + H2O -> malto-2-4-oligosaccharide + ? [Lin 2002]; glycogen + H2O -> malto-2-4-oligosaccharide + ? [Lin 2002]; pullulan + H2O -> malto-2-4-oligosaccharide + ? (best substrate) [Lin 2002]; soluble starch + H2O -> malto-2-4-oligosaccharide + ? [Lin 2002]
Metals and ions in Thermoanaerobacter ethanolicus: Ca2+ [Koch 1987]; Ca2+ (activation and stabilization) [Lin 2002]
Inhibitors (-) in Thermoanaerobacter ethanolicus: Cu2+ [Koch 1987]; Cyclodextrins [Koch 1987]; EDTA [Koch 1987, Lin 2002]; Zn2+ [Koch 1987]; alpha-cyclodextrin [Lin 2002]; N-bromosuccinimide [Lin 2002]
Localisation in Thermoanaerobacter ethanolicus: extracellular [Koch 1987]
Subunits in Thermoanaerobacter ethanolicus: x * 109000, SDS-PAGE [Lin 2002]
Molecular weight in Thermoanaerobacter ethanolicus: 109000 Da (x * 109000, SDS-PAGE) [Lin 2002]
pH optimum in Thermoanaerobacter ethanolicus: 5-6 [Koch 1987]; 6 [Lin 2002]
pH range in Thermoanaerobacter ethanolicus: 8 (not active above) [Koch 1987]
Temperature optimum in Thermoanaerobacter ethanolicus: 90 °C [Koch 1987]; 80 °C (pullulanase activity) [Lin 2002]; 90 °C (alpha-amylase activity) [Lin 2002]
pH stability in Thermoanaerobacter ethanolicus: 5-5.5 [Lin 2002]
Thermal stability in Thermoanaerobacter ethanolicus: 75 °C (pullulanase activity) [Lin 2002]; 80 °C (alpha-amylase activity) [Lin 2002]
Purification in Thermoanaerobacter ethanolicus: recombinant protein expressed in Escherichia coli [Lin 2002]
Names used in Thermoanaerobacter ethanolicus: pullulanase type II (hydrolyzes (1-6)-alpha-D-glucosidic linkages in pullulan and (1-4)-alpha-linkages in other polysaccharides) [Koch 1987]

Protein in Zea mays: L. maize [Beatty 1999]; zpu1 (O81638) [Wu 2002]; studied in [Dinges 2003]
Natural substrates and products in Zea mays: amylopectin + H2O -> maltooligosaccharides + maltose (branched polysaccharides) [Beatty 1999]; pullulan + H2O -> maltotriose + ? [Beatty 1999]
Substrates and products in Zea mays: amylopectin + H2O -> maltooligosaccharides + maltose [Beatty 1999]; amylopectin + H2O -> ? (20% of activity compared to pullulan) [Wu 2002]; beta-limit dextrin + H2O -> ? [Wu 2002]; beta-limit dextrin + H2O -> ? (135% of activity compared to pullulan) [Wu 2002]; enzyme requires at least two glucose units in linear chain to be released by cleavage of an alpha-1,6-linkage [Wu 2002]; no substrate: phytogen [Wu 2002]; phytoglycogen + H2O -> ? (9% of activity compared to pullulan) [Wu 2002]; pullulan + H2O -> ? [Wu 2002]; pullulan + H2O -> maltotriose + ? [Wu 2002]
Activators (+) in Zea mays: dithiothreitol (upon preincubation with both dithiothreitol and thioredoxin, the initial reaction velocity increases by a factor of two) [Wu 2002]; thioredoxin (upon preincubation with both dithiothreitol and thioredoxin, the initial reaction velocity increases by a factor of two) [Wu 2002]
KM in Zea mays: 0.37 mM for pullulan (pH 6.0, 37°C) [Wu 2002]; 4.1 mM for beta-limit dextrin (pH 6.0, 37°C) [Wu 2002]
Specific activity in Zea mays: 15.5 µmol/min/mg (substrate phytoglycogen, pH 6.0, 37°C) [Wu 2002]; 32.7 µmol/min/mg (substrate amylopectin, pH 6.0, 37°C) [Wu 2002]; 165.9 µmol/min/mg (substrate pullulan, pH 6.0, 37°C) [Wu 2002]; 223.9 µmol/min/mg (substrate beta-limit dextrin, pH 6.0, 37°C) [Wu 2002]
Source tissue in Zea mays: endosperm (kernels) [Beatty 1999]
Variants in Zea mays: null mutation of enzyme, plants are impaired in transient and storage starch degradation, developing mutant endosperm accumulates branched maltooligosaccharides not found in wild type and is deficient in linear maltooligosaccharides [Dinges 2003]
Molecular weight in Zea mays: 100000-105000 Da (gel filtration, SDS-PAGE) [Beatty 1999]
Thermal stability in Zea mays: 42 °C (stable) [Wu 2002]; 50 °C (complete inactivation within 15 min) [Wu 2002]
Cloning in Zea mays: expression in Escherichia coli [Wu 2002]
Purification in Zea mays: to homogeneity [Beatty 1999]; recombinant protein expressed in Escherichia coli [Wu 2002]
Names used in Zea mays: ZUP1 [Beatty 1999]

Protein in Anoxybacillus sp.: studied in [Kahar 2016]
Substrates and products in Anoxybacillus sp.: the enzyme preferably debranches long branches at alpha-1,6 glycosidic bonds of starch, producing amylose, linear or branched oligosaccharides, but is nonreactive against short branches. In addition, the enzyme acts as limit dextrinase, reaction of EC 3.2.1.142, releasing maltotriose, maltotetraose and maltopentaose from limit dextrin [Kahar 2016]; pullulan + H2O -> maltotriose + ? [Kahar 2016]
Metals and ions in Anoxybacillus sp.: K+ (2 mM, 132% of initial activtiy) [Kahar 2016]; Mg2+ (2 mM, 122% of initial activtiy) [Kahar 2016]; Na+ (2 mM, 128% of initial activtiy) [Kahar 2016]
Activators (+) in Anoxybacillus sp.: 2-mercaptoethanol (2 mM, 143% of initial activtiy) [Kahar 2016]; Tween-20 (1% v/v, 143% of initial activtiy) [Kahar 2016]
Inhibitors (-) in Anoxybacillus sp.: Ba2+ (2 mM, 54% of initial activtiy) [Kahar 2016]; Co2+ (2 mM, 15% of initial activtiy) [Kahar 2016]; Cu2+ (2 mM, 8% of initial activtiy) [Kahar 2016]; EDTA (2 mM, 68% of initial activtiy) [Kahar 2016]; Fe2+ (2 mM, 6% of initial activtiy) [Kahar 2016]; Mn2+ (2 mM, 40% of initial activtiy) [Kahar 2016]; NH4+ (2 mM, 49% of initial activtiy) [Kahar 2016]; Ni2+ (2 mM, 47% of initial activtiy) [Kahar 2016]; Sr2+ (2 mM, 73% of initial activtiy) [Kahar 2016]; Triton X-100 (1% v/v, 72% of initial activtiy) [Kahar 2016]; Urea (2 mM, 57% of initial activtiy) [Kahar 2016]; Zn2+ (2 mM, 22% of initial activtiy) [Kahar 2016]
Variants in Anoxybacillus sp.: amino acids 362-370 of Ask are replaced with the corresponding sequence of type I pullulanase Pul-LM14-2 from Anoxybacillus sp. LM14-2. Unlike wild-type, the mutant enzyme forms reducing sugars on digesting starch [Kahar 2016]
Subunits in Anoxybacillus sp.: x * 80000, SDS-PAGE [Kahar 2016]
Molecular weight in Anoxybacillus sp.: 80000 Da (x * 80000, SDS-PAGE) [Kahar 2016]
pH optimum in Anoxybacillus sp.: 6 [Kahar 2016]
Temperature optimum in Anoxybacillus sp.: 60 °C [Kahar 2016]
pH stability in Anoxybacillus sp.: 5-6 [Kahar 2016]
Thermal stability in Anoxybacillus sp.: 30-60 °C (20 min, stable) [Kahar 2016]; 60 °C (9 h, 50% residual activity) [Kahar 2016]
Organic solvents in Anoxybacillus sp.: DMSO (2 mM, 59% of initial activtiy) [Kahar 2016]
Cloning in Anoxybacillus sp.: expression in Escherichia coli [Kahar 2016]
Names used in Anoxybacillus sp.: Ask [Kahar 2016]

Protein in Thermococcus litoralis: studied in [Brown 1993]
Substrates and products in Thermococcus litoralis: 4-nitrophenyl alpha-D-maltoheptaoside + H2O -> 4-nitrophenol + alpha-D-maltoheptaose (hydrolyzed in an exo-fashion) [Brown 1993]; 4-nitrophenyl alpha-D-maltotrioside + H2O -> 4-nitrophenol + alpha-D-maltotriose (hydrolyzed in an exo-fashion) [Brown 1993]; glycogen + H2O -> ? (hydrolyzed slowly. Hydrolyzed in an endo fashion to form a series of oligosaccharides as small as glucose, with the majority of product in the DP4 to DP6 range) [Brown 1993]; hydrolyzes the alpha-1,6 linkage in pullulan, alpha-1,4 linkages in amylose and soluble starch. No activity against maltohexaose or other smaller alpha-1,4-linked oligosaccharides [Brown 1993]; pullulan + H2O -> maltotriose + ? (higher specific activity against pullulan than against starch. Enzyme attacks only the alpha-1,6 linkages in pullulan) [Brown 1993]; starch + H2O -> ? (higher specific activity against pullulan than against starch. Hydrolyzed in an endo fashion to form a series of oligosaccharides as small as glucose, with the majority of product in the DP4 to DP6 range) [Brown 1993]
Metals and ions in Thermococcus litoralis: Ca2+ (thermoactivity and thermostability of the enzyme is enhanced in the presence of 5 mM Ca2+, and under these conditions, enzyme activity can be measured at temperatures of up to 130 to 140°C) [Brown 1993]
Activators (+) in Thermococcus litoralis: Ca2+ (5 mM, the pullulan hydrolyzing activity is stimulated by about 25%, slight enhancing effect on hydrolysis of 4-nitrophenyl-alpha-D-maltotrioside) [Brown 1993]
Inhibitors (-) in Thermococcus litoralis: Ca2+ (5 mM, starch-hydrolyzing activity is inhibited by about 14%, hydrolytic activity against glycogen is slightly inhibited) [Brown 1993]; Mg2+ (reduces the thermoactivity of the enzymes below the level seen in the absence of added metal) [Brown 1993]
KM in Thermococcus litoralis: Ca2+ causes a 10fold decrease in Km [Brown 1993]; 0.037 mM for 4-nitrophenyl alpha-D-maltotrioside (pH 5.6, 98°C, 5 mM Ca2+) [Brown 1993]; 0.067 mM for 4-nitrophenyl alpha-D-maltotrioside (pH 5.6, 98°C, no metal added) [Brown 1993]
Localisation in Thermococcus litoralis: extracellular [Brown 1993]
Post-translational modification in Thermococcus litoralis: glycoprotein [Brown 1993]
Subunits in Thermococcus litoralis: monomer (1 * 119000, SDS-PAGE) [Brown 1993]
Molecular weight in Thermococcus litoralis: 119000 Da (1 * 119000, SDS-PAGE) [Brown 1993]; 125000 Da (gel filtration) [Brown 1993]
pH optimum in Thermococcus litoralis: 5.5 [Brown 1993]
pH range in Thermococcus litoralis: 4.5-7.8 (20% of maximal activity at pH 4.5 - pH 7.8) [Brown 1993]
Temperature optimum in Thermococcus litoralis: 95 °C (substrate: pullulan or starch, no metal added) [Brown 1993]; 115 °C (substrate: pullulan or starch, 5 mM Ca2+) [Brown 1993]
Temperature range in Thermococcus litoralis: the presence of Ca2+ has a significant positive effect on enzyme activity at temperatures above 120°C, extending the range at which activity can be measured up to 130 to 140°C [Brown 1993]; 90-125 °C (90°C: about 50% of maximal activity, 135°C: about 50% of maximal activity, substrate: pullulan, 5 mM Ca2+) [Brown 1993]; 90-115 °C (90°C: about 60% of maximal activity, 125°C: about 70% of maximal activity, substrate: pullulan, no metal added) [Brown 1993]; 90-115 °C (90°C: about 60% of maximal activity, 125°C: about 75% of maximal activity, substrate: starch, no metal added) [Brown 1993]; 95-125 °C (100°C: about 65% of maximal activity, 135°C: about 80% of maximal activity, substrate: starch, 5 mM Ca2+) [Brown 1993]
Thermal stability in Thermococcus litoralis: thermostability of the enzyme is enhanced in the presence of 5 mM Ca2+ [Brown 1993]
Names used in Thermococcus litoralis: amylopullulanase [Brown 1993]

Protein in Paenibacillus barengoltzii: A0A0C5GWS2 [Liu 2016]
Substrates and products in Paenibacillus barengoltzii: amylopectin + H2O -> ? (12% of the activity compared to pullulan) [Liu 2016]; pullulan + H2O -> maltotriose + ? (the enzyme exhibits strict substrate specificity towards pullulan, but shows relatively low activity towards amylopectin and no activity towards other tested polysaccharides) [Liu 2016]
Metals and ions in Paenibacillus barengoltzii: Co2+ (1 mM, 1.6fold activation) [Liu 2016]; Cr2+ (1 mM, 1.1fold activation) [Liu 2016]; Fe3+ (1 mM, 1.4fold activation) [Liu 2016]; K+ (1 mM, 1.2fold activation) [Liu 2016]; Mg2+ (1 mM, 1.1fold activation) [Liu 2016]; Ni2+ (1 mM, 1.1fold activation) [Liu 2016]
Inhibitors (-) in Paenibacillus barengoltzii: Ag+ (1 mM, 84% loss of activity) [Liu 2016]; Cu2+ (1 mM, 82% loss of activity) [Liu 2016]; Hg2+ (1 mM, 99% loss of activity) [Liu 2016]; Sn2+ (1 mM, 87% loss of activity) [Liu 2016]
kcat in Paenibacillus barengoltzii: for pullulan (Km-value: 2.94 mg/ml, pH 5.5, 50°C) [Liu 2016]
Subunits in Paenibacillus barengoltzii: monomer (1 * 75000, SDS-PAGE) [Liu 2016]
Molecular weight in Paenibacillus barengoltzii: 75000 Da (SDS-PAGE) [Liu 2016]; 75093 Da (calculated from sequence) [Liu 2016]; 78000 Da (gel filtration) [Liu 2016]
pH optimum in Paenibacillus barengoltzii: 5.5 [Liu 2016]
Temperature optimum in Paenibacillus barengoltzii: 50 °C [Liu 2016]
Temperature range in Paenibacillus barengoltzii: 40-55 °C (40°C: about 45% of maximal activity, 55°C: about 30% of maximal activity) [Liu 2016]
pI in Paenibacillus barengoltzii: 5.22 (calculated from sequence) [Liu 2016]
pH stability in Paenibacillus barengoltzii: 5.5-10.5 (30 min, enzyme retains more than 80% of its activity) [Liu 2016]
Thermal stability in Paenibacillus barengoltzii: 40 °C (thermal denaturing half-lives: 501 min) [Liu 2016]; 45 °C (thermal denaturing half-lives: 253 min) [Liu 2016]; 50 °C (thermal denaturing half-lives: 33 min) [Liu 2016]
Cloning in Paenibacillus barengoltzii: heterologously expressed in Escherichia coli as an intracellular soluble protein [Liu 2016]
Purification in Paenibacillus barengoltzii: recombinant enzyme [Liu 2016]
Application in Paenibacillus barengoltzii: food industry (useful in starch industries. The addition of the enzyme in gelatinized rice and maize starches significantly increases the resistant starch type 3 yields (RS3). RS3 is of great importance for nutritionists and food industry, due to its reduced levels of plasma glucose and insulin, increased faecal bulk, and short-chain fatty acid production through fermentation in the large intestine) [Liu 2016]
Names used in Paenibacillus barengoltzii: PbPulA [Liu 2016]

Protein in Laceyella sacchari: studied in [Odibo 1988]
Natural substrates and products in Laceyella sacchari: amylopectin + H2O -> maltooligosaccharides + maltose (branched polysaccharides) [Odibo 1988]; pullulan + H2O -> maltotriose + ? [Odibo 1988]
Substrates and products in Laceyella sacchari: amylopectin + H2O -> maltooligosaccharides + maltose [Odibo 1988]; amylopectin beta-limit dextrin + H2O -> maltotriose + maltose [Odibo 1988]; glycogen beta-limit dextrin + H2O -> maltotriose + maltose + maltosetetraose [Odibo 1988]
Metals and ions in Laceyella sacchari: Ca2+ (enhances stability) [Odibo 1988]; Co2+ [Odibo 1988]
Inhibitors (-) in Laceyella sacchari: 1,10-phenanthroline [Odibo 1988]; Ag+ [Odibo 1988]; Ba2+ [Odibo 1988]; Bi3+ [Odibo 1988]; Cu2+ [Odibo 1988]; EDTA [Odibo 1988]; Fe2+ [Odibo 1988]; Hg2+ [Odibo 1988]; KMnO4 [Odibo 1988]; Pb2+ [Odibo 1988]; Sodium dodecyl sulfate [Odibo 1988]; Sr2+ [Odibo 1988]; Zn2+ [Odibo 1988]
Specific activity in Laceyella sacchari: 1352-1790 µmol/min/mg [Odibo 1988]
Localisation in Laceyella sacchari: extracellular [Odibo 1988]
Subunits in Laceyella sacchari: monomer (1 * 79000, gel electrophoresis) [Odibo 1988]
Molecular weight in Laceyella sacchari: 79000 Da (gel filtration) [Odibo 1988]
pH optimum in Laceyella sacchari: 7 [Odibo 1988]
Temperature optimum in Laceyella sacchari: 70 °C [Odibo 1988]
Purification in Laceyella sacchari: to homogeneity [Odibo 1988]
Names used in Laceyella sacchari: pullulanase type II (hydrolyzes (1-6)-alpha-D-glucosidic linkages in pullulan and (1-4)-alpha-linkages in other polysaccharides) [Odibo 1988]

Protein in Micrococcus sp.: studied in [Kim 1995, Kimura 1990]
Natural substrates and products in Micrococcus sp.: amylopectin + H2O -> maltooligosaccharides + maltose (branched polysaccharides) [Kim 1995, Kimura 1990]; pullulan + H2O -> maltotriose + ? [Kim 1995, Kimura 1990]
Substrates and products in Micrococcus sp.: amylopectin + H2O -> maltooligosaccharides + maltose [Kim 1995, Kimura 1990]; glycogen + H2O -> maltooligosaccharides + maltose [Kim 1995, Kimura 1990]
Metals and ions in Micrococcus sp.: Ca2+ (enhances stability) [Kimura 1990]
Inhibitors (-) in Micrococcus sp.: Cu2+ [Kim 1995, Kimura 1990]; EDTA [Kim 1995, Kimura 1990]; Hg2+ [Kim 1995, Kimura 1990]; Mn2+ [Kim 1995, Kimura 1990]; Pb2+ [Kim 1995, Kimura 1990]; Sn2+ [Kim 1995, Kimura 1990]; Co2+ [Kimura 1990]; Cyclodextrins [Kimura 1990]; N-bromosuccinimide (at 5 mM) [Kimura 1990]; Ni2+ [Kimura 1990]; Sodium dodecyl sulfate [Kimura 1990]; Zn2+ [Kimura 1990]
Localisation in Micrococcus sp.: extracellular [Kimura 1990]
Molecular weight in Micrococcus sp.: 120000 Da (SDS-PAGE) [Kimura 1990]
pH optimum in Micrococcus sp.: 8 [Kimura 1990]
pH range in Micrococcus sp.: 7-9 [Kimura 1990]
Temperature optimum in Micrococcus sp.: 50 °C [Kimura 1990]
Temperature range in Micrococcus sp.: 40-55 °C [Kimura 1990]
pH stability in Micrococcus sp.: 5-10 (10% loss of activity in the presence of CaCl2) [Kimura 1990]
Purification in Micrococcus sp.: to homogeneity [Kimura 1990]
Names used in Micrococcus sp.: pullulanase type I (hydrolyzes (1-6)-alpha-D-glucosidic linkages in pullulan) [Kim 1995, Kimura 1990]

Protein in Desulfurococcus mucosus: ApuA (Q9HHB0) [Duffner 2000]
Substrates and products in Desulfurococcus mucosus: amylopectin + H2O -> ? (35% of activity compared to pullulan) [Duffner 2000]; amylose + H2O -> ? (77% of activity compared to pullulan) [Duffner 2000]; beta-cyclodextrin + H2O -> ? (21% of activity compared to pullulan) [Duffner 2000]; gamma-cyclodextrin + H2O -> ? (71% of activity compared to pullulan) [Duffner 2000]; pullulan + H2O -> ? [Duffner 2000]; starch + H2O -> ? (62% of activity compared to pullulan) [Duffner 2000]
Inhibitors (-) in Desulfurococcus mucosus: ammonium sulfate (0.5 mM, 36% residual activity) [Duffner 2000]; CuCl2 (5 mM, no residual activity) [Duffner 2000]; EDTA (5 mM, 63% residual activity) [Duffner 2000]; not inhibitory: iodoacetamide, Triton X-100, Mn2+, Mg2+, Ca2+ [Duffner 2000]; N-bromosuccinimide (0.01%, no residual activity) [Duffner 2000]; sodium dodecylsulfate (1 mM, no residual activity) [Duffner 2000]; Urea (4 M, 81% residual activity) [Duffner 2000]; ZnCl2 (5 mM, 51% residual activity) [Duffner 2000]
Specific activity in Desulfurococcus mucosus: 26 µmol/min/mg (pH 5.5, 80°C) [Duffner 2000]
Source tissue in Desulfurococcus mucosus: culture fluid [Duffner 2000]
Post-translational modification in Desulfurococcus mucosus: proteolytic modification (enzyme contains signal sequence) [Duffner 2000]
Subunits in Desulfurococcus mucosus: x * 74000, deduced from gene sequence, mature protein [Duffner 2000]
Molecular weight in Desulfurococcus mucosus: 74000 Da (x * 74000, deduced from gene sequence, mature protein) [Duffner 2000]
pH optimum in Desulfurococcus mucosus: 5 [Duffner 2000]
Temperature optimum in Desulfurococcus mucosus: 85 °C [Duffner 2000]
Thermal stability in Desulfurococcus mucosus: 75 °C (1 h, stable) [Duffner 2000]; 80 °C (1 h, 90% residual activity) [Duffner 2000]; 85 °C (1 h, 45% residual activity) [Duffner 2000]; 90 °C (1 h, no residual activity) [Duffner 2000]
Purification in Desulfurococcus mucosus: expressed in Bacillus subtilis [Duffner 2000]

Protein in Geobacillus thermoleovorans: previously B. thermoleovorans US105 [Zouari Ayadi 2008]
Substrates and products in Geobacillus thermoleovorans: pullulan + H2O -> maltotriose + maltose [Zouari Ayadi 2008]
Metals and ions in Geobacillus thermoleovorans: Ca2+ (stabilizes the enzyme at temperatures above 45°C) [Zouari Ayadi 2008]; Co2+ (inhibitory) [Zouari Ayadi 2008]; Cu2+ (complete inhibitory) [Zouari Ayadi 2008]; Fe2+ (inhibitory) [Zouari Ayadi 2008]; Mn2+ (complete inhibitory) [Zouari Ayadi 2008]; Mg2+, Zn2+ have no activity [Zouari Ayadi 2008]
Inhibitors (-) in Geobacillus thermoleovorans: cyclodextrin [Zouari Ayadi 2008]; EDTA has no effect [Zouari Ayadi 2008]; SDS [Zouari Ayadi 2008]; Triton X-100 [Zouari Ayadi 2008]; Urea [Zouari Ayadi 2008]
Specific activity in Geobacillus thermoleovorans: 3.2 µmol/min/mg (of the periplasmic homogenate before purification) [Zouari Ayadi 2008]; 12 µmol/min/mg (in the supernatant) [Zouari Ayadi 2008]; 36 µmol/min/mg (of the periplasmic homogenate after purification) [Zouari Ayadi 2008]
Subunits in Geobacillus thermoleovorans: dimer (2 * 80000) [Zouari Ayadi 2008]
Molecular weight in Geobacillus thermoleovorans: 80000 Da (2 * 80000) [Zouari Ayadi 2008]; 160000 Da (SDS-PAGE) [Zouari Ayadi 2008]
pH optimum in Geobacillus thermoleovorans: 6 (with 1 mM CaCl2) [Zouari Ayadi 2008]
Temperature optimum in Geobacillus thermoleovorans: 70 °C (with 1 mM CaCl2) [Zouari Ayadi 2008]
Temperature range in Geobacillus thermoleovorans: 45-70 °C [Zouari Ayadi 2008]
Cloning in Geobacillus thermoleovorans: expression in Escherichia coli, connection to the lipase A signal peptide of Bacillus subtilis strain leads to an efficient secretion of an active form enzyme on the periplasmic fraction, fusion to the amylase signal sequence of the Bacillus stearothermophilus US100 strain leads to an efficient secretion of this natively cytoplasmic enzyme as an active form in the supernatant [Zouari Ayadi 2008]
Purification in Geobacillus thermoleovorans: of the recombinant protein using heat treatment, size exclusion, and anion-exchange chromatography [Zouari Ayadi 2008]
Names used in Geobacillus thermoleovorans: PUL US105 [Zouari Ayadi 2008]; pullulanase [Zouari Ayadi 2008]; pullulanase type 1 [Zouari Ayadi 2008]

Protein in Exiguobacterium acetylicum: I3WU34 [Qiao 2015]
Substrates and products in Exiguobacterium acetylicum: amylopectin + H2O -> maltotriose + maltose + maltooligosaccharides (6.0% of the activity with pullulan) [Qiao 2015]; beta-limited dextrin + H2O -> maltotriose + maltose + maltooligosaccharides (19.7% of the activity with pullulan) [Qiao 2015]; glycogen + H2O -> maltotriose + maltose + maltooligosaccharides (6.1% of the activity with pullulan) [Qiao 2015]; no substrates: maltotriose, maltose [Qiao 2015]; pullulan + H2O -> maltotriose + ? (product: complete conversion to maltotriose) [Qiao 2015]; soluble starch + H2O -> maltotriose + maltose + maltooligosaccharides (12.8% of the activity with pullulan) [Qiao 2015]
Metals and ions in Exiguobacterium acetylicum: Co2+ (5 mM, 198% of initial activity) [Qiao 2015]; Fe2+ (5 mM, 121% of initial activity) [Qiao 2015]; Mn2+ (5 mM, 136% of initial activity) [Qiao 2015]
Inhibitors (-) in Exiguobacterium acetylicum: 2-mercaptoethanol (5 mM, 51% residual activity) [Qiao 2015]; Cu2+ (5 mM, 67% residual activity) [Qiao 2015]; EDTA (5 mM, 72% residual activity) [Qiao 2015]; Mg2+ (5 mM, 90% residual activity) [Qiao 2015]; SDS (5 mM, 46% residual activity) [Qiao 2015]
KM in Exiguobacterium acetylicum: for pullulan (Km value 0.12 mg/ml, pH 6.0, 50°C) [Qiao 2015]; for soluble starch (Km value 0.69 mg/ml,pH 6.0, 50°C) [Qiao 2015]
Subunits in Exiguobacterium acetylicum: monomer (1 * 100000, SDS-PAGE, 1 * 95800, calculated) [Qiao 2015]
Molecular weight in Exiguobacterium acetylicum: 95800 Da [Qiao 2015]; 100000 Da (PAGE) [Qiao 2015]
pH optimum in Exiguobacterium acetylicum: 6 [Qiao 2015]
Temperature optimum in Exiguobacterium acetylicum: 50 °C [Qiao 2015]
pI in Exiguobacterium acetylicum: 6.5 (calculated) [Qiao 2015]
pH stability in Exiguobacterium acetylicum: 4-10 (30 min, more than 93% residual activity) [Qiao 2015]
Thermal stability in Exiguobacterium acetylicum: 50 °C (pH 5-8, 10 min, more than 70% of maximum activity) [Qiao 2015]
Cloning in Exiguobacterium acetylicum: expression in Escherichia coli [Qiao 2015]
Names used in Exiguobacterium acetylicum: Pul3YH5 [Qiao 2015]

Protein in Halorubrum sp. Ha25: studied in [Siroosi 2014]
Substrates and products in Halorubrum sp. Ha25: pullulan + H2O -> ? [Siroosi 2014]; soluble starch + H2O -> ? [Siroosi 2014]
Metals and ions in Halorubrum sp. Ha25: NaCl (the enzyme is active over a wide range of concentrations (04.5 M) of NaCl) [Siroosi 2014]
KM in Halorubrum sp. Ha25: for soluble starch (Km-value: 1.8 mg/ml) [Siroosi 2014]; for pullulan (KM-value: 4 mg/ml) [Siroosi 2014]
Localisation in Halorubrum sp. Ha25: extracellular [Siroosi 2014]
Subunits in Halorubrum sp. Ha25: x * 14000, SDS-PAGE [Siroosi 2014]
Molecular weight in Halorubrum sp. Ha25: 14000 Da (x * 14000, SDS-PAGE) [Siroosi 2014]
pH optimum in Halorubrum sp. Ha25: 7 (amylolytic activity) [Siroosi 2014]; 7.5 (pullulytic activity) [Siroosi 2014]
pH range in Halorubrum sp. Ha25: 5.5-8.5 (pH 5.5: about 45% of maximal activity, pH 8.5: about 45% of maximal activity) [Siroosi 2014]
Temperature optimum in Halorubrum sp. Ha25: 50 °C [Siroosi 2014]
Temperature range in Halorubrum sp. Ha25: 40-65 °C (40°C: about 45% of maximal activity, 65°C: about 55% of maximal activity) [Siroosi 2014]
Thermal stability in Halorubrum sp. Ha25: 50 °C (half-life: 155 min) [Siroosi 2014]; 60 °C (half-life: 43 min) [Siroosi 2014]; 70 °C (half-life: 21 min) [Siroosi 2014]
Organic solvents in Halorubrum sp. Ha25: Acetone (20%, half-life of pullulytic activity: 155 h, half-life of amylolytic activity: 255 h) [Siroosi 2014]; chloroform (20%, half-life of pullulytic activity: 150 h, half-life of amylolytic activity: 230 h) [Siroosi 2014]; dimethyl sulfoxide (20%, half-life of pullulytic activity: 46 h, half-life of amylolytic activity: 41 h) [Siroosi 2014]; Ethanol (20%, half-life of pullulytic activity: 57 h, half-life of amylolytic activity: 99 h) [Siroosi 2014]; the enzyme is more stable in the presence of non-polar organic solvents than polar solvents (20%) [Siroosi 2014]; N,N-dimethylformamide (20%, half-life of pullulytic activity: 65 h, half-life of amylolytic activity: 101 h) [Siroosi 2014]; n-Butanol (20%, half-life of pullulytic activity: 125 h, half-life of amylolytic activity: 215 h) [Siroosi 2014]; propanol (20%, half-life of pullulytic activity: 33 h, half-life of amylolytic activity: 53 h) [Siroosi 2014]
Names used in Halorubrum sp. Ha25: amylopullulanase [Siroosi 2014]

References:
[Odibo 1988] Odibo, F.J.C.; Obi, S.K.C. Purification and characterization of a thermostable pullulanase from Thermoactinomyces thalpophilus (1988), J. Ind. Microbiol., 3, 343-350.
[Koch 1987] Koch, R.; Zablowski, P.; Antranikian, G. Highly active and thermostable amylases and pullulanases from various anaerobic thermophiles (1987), Appl. Microbiol. Biotechnol., 27, 192-198.
[Kim 1995] Kim, C.H.; Kim, Y.S. Substrate specificity and detailed characterization of a bifunctional amylase-pullulanase enzyme from Bacillus circulans F-2 having two different active sites on one polypeptide (1995), Eur. J. Biochem., 227, 687-693.
[Beatty 1999] Beatty, M.K.; Rahman, A.; Cao, H.; Woodman, W.; Lee, M.; Myers, A.M.; James, M.G. Purification and molecular genetic characterization of ZPU1, a pullulanase-type starch-debranching enzyme from maize (1999), Plant Physiol., 119, 255-266.
[Kimura 1990] Kimura, T.; Horikoshi, K. Characterization of pullulan-hydrolysing enzyme from an alkalopsychotropic Micrococcus sp. (1990), Appl. Microbiol. Biotechnol., 34, 52-56.
[Lin 2002] Lin, F.P.; Leu, K.L. Cloning, expression, and characterization of thermostable region of amylopullulanase gene from Thermoanaerobacter ethanolicus 39E (2002), Appl. Biochem. Biotechnol., 97, 33-44.
[Wu 2002] Wu, C.; Colleoni, C.; Myers, A.M.; James, M.G. Enzymatic properties and regulation of ZPU1, the maize pullulanase-type starch debranching enzyme (2002), Arch. Biochem. Biophys., 406, 21-32.
[Tomiyasu 2001] Tomiyasu, K.; Yato, K.; Yasuda, M.; Tonozuka, T.; Ibuka, A.; Sakai, H. Cloning and nucleotide sequence of the pullulanase gene of Thermus thermophilus HB8 and production of the enzyme in Escherichia coli (2001), Biosci. Biotechnol. Biochem., 65, 2090-2094.
[Duffner 2000] Duffner, F.; Bertoldo, C.; Andersen, J.T.; Wagner, K.; Antranikian, G. A new thermoactive pullulanase from Desulfurococcus mucosus: Cloning, sequencing, purification, and characterization of the recombinant enzyme after expression in Bacillus subtilis (2000), J. Bacteriol., 182, 6331-6338.
[Dinges 2003] Dinges, J.R.; Colleoni, C.; James, M.G.; Myers, A.M. Mutational analysis of the pullulanase-type debranching enzyme of maize indicates multiple functions in starch metabolism (2003), Plant Cell, 15, 666-680.
[Zouari Ayadi 2008] Zouari Ayadi, D.; Ben Ali, M.; Jemli, S.; Ben Mabrouk, S.; Mezghani, M.; Ben Messaoud, E.; Bejar, S. Heterologous expression, secretion and characterization of the Geobacillus thermoleovorans US105 type I pullulanase (2008), Appl. Microbiol. Biotechnol., 78, 473-481.
[Brown 1993] Brown, S.H.; Kelly, R.M. Characterization of amylolytic enzymes, having both alpha-1,4 and alpha-1,6 hydrolytic activity, from the thermophilic archaea Pyrococcus furiosus and Thermococcus litoralis (1993), Appl. Environ. Microbiol., 59, 2614-2621.
[Siroosi 2014] Siroosi, M.; Amoozegar, M.A.; Khajeh, K.; Fazeli, M.; Rezaei, M.H. Purification and characterization of a novel extracellular halophilic and organic solvent-tolerant amylopullulanase from the haloarchaeon, Halorubrum sp. strain Ha25 (2014), Extremophiles, 18, 25-33.
[Kahar 2016] Kahar, U.M.; Ng, C.L.; Chan, K.G.; Goh, K.M. Characterization of a type I pullulanase from Anoxybacillus sp. SK3-4 reveals an unusual substrate hydrolysis (2016), Appl. Microbiol. Biotechnol., 100, 6291-6307.
[Qiao 2015] Qiao, Y.; Peng, Q.; Yan, J.; Wang, H.; Ding, H.; Shi, B. Gene cloning and enzymatic characterization of alkali-tolerant type I pullulanase from Exiguobacterium acetylicum (2015), Lett. Appl. Microbiol., 60, 52-59.
[Wu 2014] Wu, H.; Yu, X.; Chen, L.; Wu, G. Cloning, overexpression and characterization of a thermostable pullulanase from Thermus thermophilus HB27 (2014), Protein Expr. Purif., 95, 22-27 .
[Liu 2016] Liu, J.; Liu, Y.; Yan, F.; Jiang, Z.; Yang, S.; Yan, Q. Gene cloning, functional expression and characterisation of a novel type I pullulanase from Paenibacillus barengoltzii and its application in resistant starch production (2016), Protein Expr. Purif., 121, 22-30 .